Pathway figure: A feed forward loop for nutritional regulation of PNPLA3
Paper: A feed-forward loop amplifies nutritional regulation of PNPLA3. Yongcheng Huang, et al. Proc Natl Acad Sci U S A. 2010 Apr 27;107(17):7892-7897. PMC2867902, F6
Automatic matches of the figure's words to Mus musculus gene names (unchecked): Pnpla3, Fas, Elovl6

Caption: A feed forward loop for nutritional regulation of PNPLA3. Carbohydrate feeding activates SREBP-1c through the heterodimer LXR/RXR. SREBP-1c transcriptionally activates Pnpla3 as well as several genes encoding enzymes in the fatty acid biosynthetic pathway. Accumulation of fatty acids, specifically C16:0, C18:0, and C18:1, inhibit degradation of PNPLA3.
